flavonoid biosynthesis

Organisms with evidence: Zea mays, Arabidopsis thaliana, Medicago sativa, Pueraria montana, Sesbania rostrata
Source: PlantCyc 17.0

Identifier: PWY1F-FLAVSYN
Pathway class: Flavonoid Biosynthesis
Linked pathways: isoliquiritigenin -> 6'-deoxychalcone metabolism -> isoflavonoid biosynthesis I; 2',4,4',6'-tetrahydroxychalcone -> chalcone 2'-O-glucoside biosynthesis -> aurone biosynthesis; (+)-dihydrokaempferol -> flavonol biosynthesis -> leucopelargonidin and leucocyanidin biosynthesis
Expected taxonomic range: Magnoliopsida
References: PMID 17764520, 18414005, 20032869, 10536025, 11402179, 10514319, 11724379, 3738520, 8672888, 3321063, 10975502

Summary:
Flavonoids are secondary metabolites formed from phenylpropanoid and fatty acid derivatives and have important functions, acting as UV-B protectors [PMID 11724379], attractors of pollinators and seed dispersers, insect feeding attractors, anti-feedants, signal molecules in legume-rhizobium bacteria interactions [PMID 3738520], and fungicides. Flavonoids have also received a lot of attention due to their effect of human health. In some plant species, flavonoids are required for fertility, but this is not the case in Arabidopsis [PMID 8672888]. Biosynthesis is thought to occur in the cytoplasm through enzymes that are associated with the endoplasmatic reticulum membranes [PMID 3321063] where the enzymes form a large, macromolecular complex [PMID 10536025]. The structure of the major flavonoids in Arabidopsis have recently been described [PMID 10514319]. Under greenhouse conditions, only kaempferol glycosides accumulate in Arabidopsis. With higher UV exposure, quercetin metabolites can be detected as well [PMID 10514319]. Most flavonoids accumulate in the vacuole, the cuticular wax and in the cell wall [PMID 10975502]. Flavonoids constitute a relatively diverse family of aromatic molecules that are derived from Phenylalanine and malonyl-coenzyme A (CoA; via the fatty acidic pathway). [PMID 11402179] There are six major subgroups found in most higher plants: the chalcones, flavones, flavonols, flavandiols, anthocyanins, and condensed tannins (proanthocyanidins); a seventh group, the aurones, are not ubiquitos. Isoflavonoids are found mostly in legumes but also in a small number of non-legume plants and another specialized form of flavonoids, the phlobaphenes (monomers: 3-deoxyanthocyanins), have been detected in only a few species so far. Stilbenes, closely related to flavonoids, are synthesized by yet another group of unrelated species.

Steps:
1. 4-coumarate + coenzyme A + ATP => (E)-4-coumaroyl-CoA + AMP + pyrophosphate (EC 6.2.1.12)
   enzyme: 4-coumarate coenzyme A ligase [Lithospermum erythrorhizon], encoded by LE4CL-1; activated by Mg2+ (allosteric); evidence: PMID 8564301, 12232327. Note: 4-coumarate coenzyme A ligase (4CL) is the first enzyme involved in the conversion of 4-coumarate to 4-hydroxybenzoate, an important intermediate in the biosynthesis of quinones, general phenylpropanoid biosynthesis, and lignin biosynthesis. Two near full-length cDNAs (LE4CL-1, LE4CL-2), which encode 4-coumarate coenzyme A ligase (4CL), were cloned from a library of Lithospermum erythrorhizon. Genomic southern blot experiments suggested that there are probably three copies of LE4CL-1, whose transcription level was higher than that of LE4CL-2, in the Lithospermum erythrorhizon genome. The enzyme activity was demonstrated in cell free extracts, and was dependent on ATP, Mg2+, and coenzyme A.
   enzyme: 4-coumarate coenzyme A ligase [Arabidopsis thaliana], encoded by 4CL5 (AT3G21230)
   enzyme: 4-Coumarate:coenzyme A ligase [Sorghum bicolor], encoded by Sb04g005210.1; evidence: PMID 22313236. Note: 4-coumarate:CoA ligase (4CL) catalyzes the formation of 4-coumaroyl CoA, a precursor of monolignols. Phylogenetic analysis of the sorghum genome revealed 24 4CL(-like) proteins, five of which cluster with bona fide 4CLs from other species. Using a map-based cloning approach and analysis of two independent mutant alleles, the sorghum brown midrib2 (bmr2) locus was shown to encode 4CL. In vitro enzyme assays indicated that its preferred substrate is 4-coumarate. Missense mutations in the two bmr2 alleles result in loss of 4CL activity, probably as a result of improper folding as indicated by molecular modeling. Bmr2 is the most highly expressed 4CL in sorghum stems, leaves and roots, both at the seedling stage and in pre-flowering plants, but the products of several paralogs also display 4CL activity and compensate for some of the lost activity. The contribution of the paralogs varies between developmental stages and tissues. Gene expression assays indicated that Bmr2 is under auto-regulatory control, as reduced 4CL activity results in over-expression of the defective gene. Several 4CL paralogs are also up-regulated in response to the mutation.
   enzyme: 4-coumarate--CoA ligase [Oryza sativa], encoded by LOC_Os02g08100.1 (LOC_Os02g08100); evidence: PMID 21807887. Note: 4-Coumarate:coenzyme A ligase (4CL; EC 6.2.1.12) is a key enzyme in the phenylpropanoid metabolic pathways for monolignol and flavonoid biosynthesis. Its function is not completely understood in monocotyledons, which display a different monolignol composition and phenylpropanoid profile. In this study, five members of the 4CL gene family in the rice (Oryza sativa) genome were cloned and analyzed. Suppression of the expression of one of them, Os4CL3, resulted in significant lignin reduction, shorter plant growth, and other morphological changes. The 4CL-suppressed transgenics also displayed decreased panicle fertility, which may be attributed to abnormal anther development as a result of disrupted lignin synthesis. This study demonstrates that the rice 4CLs exhibit different in vitro catalytic properties from those in dicots and that 4CL-mediated metabolism in vivo may play important roles in regulating a broad range of biological events over the course of rice growth and development.
   enzyme: 4-coumarate--CoA ligase [Petroselinum crispum], encoded by 4CL2; evidence: PMID 921295, 3169018, 23644174. Note: There are two 4-coumarate:CoA ligase (4CL) isoenzymes in parsley (Petroselinum crispum, enoded by the 4CL1 and 4CL2 genes. The enzymes are specific for cinnamate and its ring-substituted derivatives. Similar activity has been observed with 4-coumarate and ferulate. The enzymes activity increases greatly upon irradiation of the cells. Near full-length cDNAs corresponding to the two genes have been sequenced and their primary structures were deduced. In order to purify the enzymes, RNA isolated from elicitor-treated cells was translated in vitro, and the products were immunoprecipitated with 4CL-specific antiserum and separated by two-dimensional polyacrylamide-gel electrophoresis. The two isoenzymes, which are nearly identical in their primary structures, are indistinguishable with regard to substrate specificity. The 4CL2 gene has been cloned and expressed in Escherichia coli for multiple projects aimed at the recombinant production of flavonoids [PMID 17468269, 23644174].
   enzyme: 4-coumarate:coenzyme A ligase [Pinus massoniana], encoded by 4CL1. Note: The coumarate:coenzyme A ligase 1 gene, isolated from Pinus massoniana Lamb (Pm4CL1), was functionally characterized using transgenic tobacco (Nicotiana tabacum L.) as a model plant. Results revealed that 4CL1 enzyme activity and lignin content in most antisense Pm4CL1 transgenic tobacco lines were decreased as compared to wild-type. In contrast, in the sense Pm4CL1 transgenic tobacco lines, average 4CL1 enzyme activity and lignin content were increased. These results support the participation of Pm4CL1 in lignin biosynthesis in P. massoniana.
   enzyme: 4-coumarate-CoA ligase [Arabidopsis thaliana], encoded by 4CL1 (AT1G51680), 4CL2 (AT3G21240), 4CL3 (AT1G65060); evidence: PMID 10417722. Note: 4-coumarate coenzyme A ligase is encoded by a gene family of three members, 4CL1, 4CL2 and 4CL3. The 4CL1, 4CL2 and 4CL3 proteins were expressed in E. coli where they were shown to have different substrate specificities. 4CL1 has higher substrate specificity for 4-coumarate and caffeate than ferulate. 4CL2 has higher specificity for caffeate than coumarate, and ferulate is not a substrate of 4CL2. 4CL3 has higher specificity for 4-coumarate than caffeate and ferulate. All three proteins are also able to convert cinnamate, albeit with low efficiency, and none would convert sinapate.
   enzyme: 4-coumarate coenzyme A ligase [Arabidopsis thaliana], encoded by 4CL1 (AT1G51680); evidence: PMID 10417722. Note: 4-coumarate coenzyme A ligase is encoded by a gene family of three members, 4CL1, 4CL2 and 4CL3. The 4CL1, 4CL2 and 4CL3 proteins were expressed in E. coli where they were shown to have different substrate specificities. 4CL1 has higher substrate specificity for 4-coumarate and caffeate than ferulate. 4CL2 has higher specificity for caffeate than coumarate, and ferulate is not a substrate of 4CL2. 4CL3 has higher specificity for 4-coumarate than caffeate and ferulate. All three proteins are also able to convert cinnamate, albeit with low efficiency, and none would convert sinapate.
   enzyme: 4-Coumarate:coenzyme A ligase [Panicum virgatum], encoded by Pavirv00037939m; evidence: PMID 21790609. Note: 4-Coumarate:coenzyme A ligase (4CL) is one of the key enzymes involved in the monolignol biosynthethic pathway. Two homologous 4CL genes, Pv4CL1 and Pv4CL2, were identified in switchgrass (Panicum virgatum) through phylogenetic analysis. Gene expression patterns and enzymatic activity assays suggested that Pv4CL1 is involved in monolignol biosynthesis. Stable transgenic plants were obtained with Pv4CL1 down-regulated. RNA interference of Pv4CL1 reduced extractable 4CL activity by 80%, leading to a reduction in lignin content with decreased guaiacyl unit composition. Altered lignification patterns in the stems of RNAi transgenic plants were observed with phloroglucinol-HCl staining. The transgenic plants also had uncompromised biomass yields. The results supports that Pv4CL1, but not Pv4CL2, is the key 4CL isozyme involved in lignin biosynthesis.
   enzyme: 4-coumarate coenzyme A ligase [Lithospermum erythrorhizon], gene not recorded
   enzyme: 4-coumarate:CoA ligase [Hypericum calycinum], encoded by CNL; activated by K+, Mg2+; located in peroxisome; evidence: PMID 22992510. Note: CNL has cinnamate:CoA ligase activity based on in vitro assays. Though CNL can act on a number of substrates, the level of activity is substantially reduced when compounds other than trans-cinnamate are used in the assay. For example, CoA ligase activity is drops by almost 80% when 4-coumarate is used as the substrate. Transcripts of CNL are up-regulated following treatment with a yeast elicitor and prior to production of the hyperxanthone E phytoalexin suggesting that this enzyme helps to shunt trans-cinnamate towards benzenoid compound biosynthesis, such as hyperxanthone E biosynthesis, and away from phenylpropanoid biosynthesis. The activity of this enzyme depends on Mg2+ and K+. Optimal concentrations for these cations are 2.5 and 100 mM, respectively.
   enzyme: 4-coumarate:CoA ligase [Petunia x hybrida], encoded by CNL; located in peroxisome; evidence: PMID 22649270, 22771854. Note: CNL (CiNnamate:CoA Ligase),also known as AAE (Acyl Activating Enzyme), is believed to perform the first committed step in a benzenoid biosynthetic route in Petunia x hybrida [PMID 22771854, 22649270]. Recombinant His-tagged CNL affinity-purified from E.coli showed activity with 4-coumarate, trans-caffeate, and trans-cinnamate in vitro. But, it had the highest affinity for and highest catalytic activity with trans-cinnamate suggesting that this is the preferred endogenous substrate for this enzyme. CNL/AAE did not show any activity with ferulic acid, benzoic acid, or short, medium, or long-chain fatty acids. Its cinnamate:CoA ligase activity was further supported through experiments performed using a chemically refolded recombinant preparation of CNL derived from a cDNA that gives rise to a shorter protein. Several additional types of evidence support the identity of CNL/AAE as a trans-cinnamate:CoA ligase. First, changes in AAE transcripts levels seem to match those observed for other enzymes participating in the floral volatile benzenoid/phenylpropanoid biosynthetic pathway and CNL/AAE transcripts are similarly expressed at a notably higher level in petal limb tissue. Second, RNAi-based analyses reveal that knocking down CNL/AAE transcript levels compromise the ability of the plants to produce benzenoid compounds downstream of benzoyl-CoA such as phenylethylbenzoate and benzylbenzoate. Finally, CNL/AAE localizes to the peroxisome consistent with the localization of another enzyme in this pathway [PMID 22649270, 22771854, 19659733].
2. 3 H+ + (E)-4-coumaroyl-CoA + 3 malonyl-CoA => naringenin chalcone + 3 CO2 + 4 coenzyme A (EC 2.3.1.74)
   enzyme: chalcone synthase [Equisetum arvense], gene not recorded. Note: Enzyme extract from infertile E.arvense shoots was gel filtered and the peak fraction was labelled radioactively for flavonoid products. Followed by analysis on TLC plates and autoradiography. One fraction catalyzed the time-dependent formation of nargenin indicating the presence of chalcone synthase. Further biochemical characterization was carried out to determine substrate specificity as well as inhibitor studies [PMID 21353683].
   enzyme: chalcone synthase [Cannabis sativa], encoded by PKS; evidence: PMID 15120113. Note: This gene was initially thought to encode a protein with olivetolic acid synthase activity. However, when the gene was heterologously expressed in E. coli, the purified enzyme was unable to catalyze the formation of either olivetolate or olivetol. The enzyme was shown, however, to allow for the condensation of coumaroyl-CoA with malonyl-CoA to form 2',4,4',6'-tetrahydroxychalcone.
   enzyme: naringenin-chalcone synthase [Petunia x hybrida], encoded by CHS-A; evidence: PMID 8562849, 2806915, 3016642, 1344889, 16668613. Note: Chalcone Synthase (CHS) is a key enzyme in the biosynthesis of all classes of flavonoids. Despite the fact that Petunia x hybrida contains several genes that resemble CHS, hybridization experiments and sequence analysis have suggested that only one transcriptionally active CHS gene is present in petals. The gene, named CHS-A, has been cloned and studied [PMID 2806915, 2103446], and has been expressed in E. coli with a high efficiency. A 67 bp promoter region directs flower-specific expression, which was shown to depend on sugar [PMID 16668565, 12223616] and gibberellin A3. Variation of the expression of CHS results in changes in the color of flowers. The introduction of CHS-A transgenes, which results in degradation of mRNA and loss of activity, has been used to generate various colors in Petunia plants [PMID 10929102, 16143597, 18763108, 22288551]. The CHS-A gene of Petunia has been used in various engineered pathways for the production of flavonoids [PMID 17468269, 21320631]. For mRNA extraction flower petals of Petunia × hybrida were used
   enzyme: naringenin chalcone synthase [Arabidopsis thaliana], encoded by AT5G13930
   enzyme: aromatic polyketide synthase [Rubus idaeus], encoded by PKS1; evidence: PMID 11437245. Note: A cDNA clone was isolated from cell cultures of rasberry. The cDNA encodes a protein sequence that shares identity with chalcone synthase. The gene named RiPKS1 was recombinantly expressed in E.coli and functionally characterized. The enzyme produced P-coumoryltriactate acid lactone as the main product and chalcone as the minor one.
   enzyme: aromatic polyketide synthase [Rubus idaeus], encoded by PKS3; evidence: PMID 11437245. Note: A cDNA clone was isolated from cell cultures of rasberry. The cDNA encodes a protein sequence that shares identity with chalcone synthase. The gene named RiPKS3 was recombinantly expressed in E.coli and functionally characterized. The enzyme produced chalcone as the main product and P-coumoryltriactate acid lactone.
   enzyme: chalcone synthase [Humulus lupulus], encoded by CHS; evidence: PMID 15170123. Note: The Humulus lupulus gene CHS_H1 was isolated from the cone of hop plants. The gene was heterologously expressed in E. coli. In the presence of p-coumaryl-CoA, the enzyme produced 4-coumaroyltriacetate lactone, bis-noryangonin and (2S)-naringenin (which is reported to be produced both spontaneously or via enzymatic conversion [PMID 15170123]). When isovaleryl-CoA is used as start substrate instead of p-coumaryl-CoA, CHS_H1 was shown to produce not only phlorisovalerophenone but also 6-isobutyl-4-hydroxy-2-pyrone, and 6-(4-methyl-2-oxopentyl)-4-hydroxy-2-pyrone. It is important to note however that, although substantial amounts of 6-isobutyl-4-hydroxy-2-pyrone have been detected in the in vitro experiments, this existence of this compound in the hop cone or beer has not been reported, thereby raising the question as to whether it might be an experimental artifact.
3. naringenin chalcone => (2S)-naringenin (EC 5.5.1.6)
   enzyme: chalcone isomerase [Lotus japonicus], encoded by Lj5g0014981, Lj5g0004759
   enzyme: chalcone isomerase [Hordeum vulgare], gene not recorded; evidence: PMID 12527208. Note: The barley chalcone flavonone isomerase (Cfi ) genes indicated high similarity to the maize Cfi gene, except that the barley gene lacked intron 3. The Cfi gene exists as a single copy in barley. Comparison of alleles obtained from an anthocyanin-less mutant (ant-30) to their corresponding wild type alleles revealed the type of mutation and resulting lack in protein (Cfi) functionality. The results confirmed the hypothesis that the ant30 phenotype is indeed caused by mutations in the Cfi gene. Accession numbers of the sequences submitted to the GenBank: barley Cfi gene genomic sequence AF474923.
   enzyme: chalcone isomerase [Arabidopsis thaliana], encoded by AT3G55120, AT5G66220
   enzyme: chalcone isomerase [Medicago sativa], encoded by CHI1; evidence: PMID 8193301, 10966651, 11955065, 11698411. Note: Chalcone isomerase catalyzes the intramolecular cyclization of bicyclic chalcones (synthesized by EC 2.3.1.74, naringenin-chalcone synthase) into tricyclic (S)-flavanones, an essential step in the biosynthesis of flavonoids, including anthocyanin floral pigments, inducers of Rhizobium nodulation genes, and antimicrobial phytoalexins. In Medicago sativa the enzyme is encoded by two genes - CHI1 and CHI2. The two genes have been cloned and sequenced. Expression studies have shown that expression is high in root tips and entire young roots, but low in effective nodules elicited by wild-type strains of Rhizobium meliloti, and very low in aerial portions of the plant (stems, leaves, flowers). Wounding the cotyledons results in a rapid increase in the transcript level. The CHI1 gene has been cloned and expressed in Escherichia coli, and the recombinant protein has been purified and crystalized in complex with (2S)-naringenin, and the structure has been reported at a resolution of 1.85 A. Two sets of hydrogen bonds may possess critical roles in catalysis. The model suggests that the enzyme catalyzes the reaction by selectively binding an ionized chalcone in a conformation conducive to ring closure in a diffusion-controlled reaction.
   enzyme: chalcone isomerase [Oryza sativa], encoded by OJ1754_E06.14; evidence: PMID 12527208
4. (2S)-naringenin + 2-oxoglutarate + dioxygen => (+)-dihydrokaempferol + succinate + CO2 (EC 1.14.11.9)
   enzyme: dihydrokaempferol synthase [Arabidopsis thaliana], encoded by FLS (AT5G08640); evidence: PMID 9112784, 12126705. Note: The gene encoding the flavonol synthase (FLS) involved in flavonoid biosynthesis was identified in Arabidopsis thaliana. The enzyme was recombinant expressed in E. coli and characterized. The purified enzyme catalyzed the formation of quercetin and kaempferol from its corresponding dihydroflavonol precursors.
   enzyme: (S)-naringenin 3-dioxygenase [Citrus unshiu], encoded by FLS; evidence: PMID 12180990, 12620339. Note: The cDNA encoding a bifunctional flavonol synthase/flavanone 3-dioxygenase (FLS) in Citrus unshiu was identified, cloned and recombinantly expressed in E. coli. The recombinant expressed protein was biochemically characterized and shown to belong to the 2-oxoglutarate-dependent dioxygenases (2-ODD). Two amino acid residues (Gly68, Gly261), probably involved in the correct folding of the protein, are highly conserved in all 2-ODD's and shown to be irreplaceable for enzyme activity in the Citrus FLS by site-directed mutagenesis. The recombinant protein acting as flavonol synthase (FLS) was able to catalyze the desaturation of both (+)-dihydrokaempferol and (+)-taxifolin to yield kaempferol and quercetin, respectively. In addition, FLS was shown to have a second enzymatic activity of flavanone 3-dioxygenase and was able to carry out the catalysis of the flavanones (2S)-naringenin and its unusual isomer (2R)-naringenin to form (+)-dihydrokaempferol and (-)-dihydrokaempferol, respectively.
   enzyme: naringenin 3-dioxygenase [Arabidopsis thaliana], encoded by AT3G51240
   enzyme: naringenin 3-dioxygenase [Ginkgo biloba], encoded by FLS1; activated by sucrose, 2-chloroethylphosphonate, salicylate, 2-cis-abscisate; evidence: PMID 21643949. Note: The cDNA encoding a bifunctional flavonol synthase (FLS1) in Ginkgo biloba was obtained by the method of rapid amplification of cDNA ends (RACE). The cDNA was subcloned and recombinantly expressed in E. coli and the protein was biochemically characterized. The enzyme belongs to the 2-oxoglutarate-dependent dioxygenases (2-ODD), shows high homology to plant 2-ODD's and contains the four conserved domains typical for this enzyme class, e.g. motif for ligating ferrous iron and motif participating in the 2-oxoglutarate binding. FLS1 was expressed in all tissues tested but had the highest expression levels in mature leaves. It could be demonstrated that biotic and abiotic stress such as cold, UV-B, sucrose, 2-chloroethylphosphonate, salicylate and 2-cis-abscisate strongly induced FLS1 in all tissues of Ginkgo. In vitro assays of the purified recombinant protein revealed the bifunctional nature of FLS1 in Ginkgo biloba, as it catalyzed both the conversion of (2S)-naringenin to (+)-dihydrokaempferol (flavanone 3-dioxygenase) and (+)-dihydrokaempferol to kaempferol (flavanol synthase).
   enzyme: flavanone 3β-hydroxylase [Equisetum arvense], gene not recorded; evidence: PMID 21353683. Note: Enzyme extract from infertile shoots of E. arvense was gel filtered and the fraction was radioactively labeled for flavonoid products. The enzyme fractions were then analyzed on TLC and autoradiography followed by biochemical characterization. The addition of Fe2+, 2 oxolgutarate and ascorbate to the labeled naringenin produced the dihydrokaempferol indicating the presence of flavanone 3β-hydrolase (FHT). In addition, the formation of dihydroquercetin was attributed to the action of FHT, in this study.
5. 4 H+ + (E)-4-coumaroyl-CoA + 3 malonyl-CoA + NADPH => isoliquiritigenin + 4 coenzyme A + 3 CO2 + NADP+ + H2O (EC 2.3.1.170)
   enzyme: chalcone reductase [Glycyrrhiza echinata], encoded by GEPKR-1
   enzyme: chalcone reductase [Pueraria montana], encoded by pl-CHR
   enzyme: chalcone synthase [Glycine max], encoded by CHS5_SOYBN
   enzyme: chalcone reductase [Medicago sativa], encoded by CHR7
   enzyme: chalcone reductase [Sesbania rostrata], encoded by SrCHR1
   enzyme: chalcone reductase [Glycine max], encoded by 6DCS_SOYBN
   follows step 1

Genes (30): LE4CL-1, 4CL5, Sb04g005210, LOC_Os02g08100.1, 4CL2, 4CL1, Pavirv00037939m, 4CL3, CNL, PKS, CHS-A, AT5G13930, PKS1, PKS3, CHS, Lj5g0014981, AT3G55120, AT5G66220, CHI1, Lj5g0004759, OJ1754_E06, FLS, AT3G51240, FLS1, GEPKR-1, pl-CHR, CHS5_SOYBN, CHR7, SrCHR1, 6DCS_SOYBN
